A lipid-related gene of Macaca mulatta (LIPID MAPS Proteome Database).

GO function: sphingomyelin phosphodiesterase activity (IEA)
GO process: sphingomyelin catabolic process (IEA)
GO component: extracellular space (IEA)
Domains: Acid sphingomyelinase-like phosphodiesterase, predicted; Calcineurin-like phosphoesterase domain, apaH type; Metallo-dependent phosphatase-like

The entry described above is SMPDL3A, sphingomyelin phosphodiesterase, acid-like 3A (Macaca mulatta).